FBN1: pathway-derived functional interactions
Reactome functional interaction network. Organism: Homo sapiens.

- FBN1 acts on and is acted on by [activation, catalysis, same complex, shared input] FAM20C.
- FBN1 is acted on by [activation] FAM20A.
- FBN1 is acted on by [catalysis] FURIN.
- FBN1 is functionally linked, without direction, to [same complex, shared input] ITGA5, ITGAV, ITGB1, ITGB3, ITGB6.